Organism: Arabidopsis thaliana
Source: PlantGSEA

Genes (27):
- AGL33 (AGAMOUS-like 33)
- AGL38 (AGAMOUS-like 38)
- AGL62 (AGAMOUS-like 62)
- AT2G01810 (RING/FYVE/PHD zinc finger superfamily protein)
- AT2G15740 (C2H2-like zinc finger protein)
- AT3G56520 (NAC (No Apical Meristem) domain transcriptional regulator superfamily protein)
- AT4G11400 (ARID/BRIGHT DNA-binding, ELM2 domain and myb-like DNA-binding domain-containing protein)
- AT4G18870 (E2F/DP family winged-helix DNA-binding domain-containing protein)
- AT4G36590 (MADS-box transcription factor family protein)
- AT5G26630 (MADS-box transcription factor family protein)
- AT5G56200 (C2H2 type zinc finger transcription factor family)
- CRF2 (cytokinin response factor 2)
- DEL2 (DP-E2F-like 2)
- DOF4.5 (Dof-type zinc finger domain-containing protein)
- DOF4.7 (DNA binding with one finger 4.7)
- FIS2 (VEFS-Box of polycomb protein)
- FWA (FLOWERING WAGENINGEN)
- HDG3 (homeodomain GLABROUS 3)
- HDG8 (homeodomain GLABROUS 8)
- MEE27 (Transcription factor jumonji (jmj) family protein / zinc finger (C5HC2 type) family protein)
- MYB118 (myb domain protein 118)
- MYB22 (myb domain protein 22)
- MYB3R-4 (myb domain protein 3r-4)
- MYB56 (myb domain protein 56)
- PHE1 (MADS-box transcription factor family protein)
- RR19 (response regulator 19)
- RR21 (response regulator 21)

Upregulated-valiDated early seed-specific, endosperm-preferred transcription factors (Table 6 PubmedID:18923020)

Gene list: DAY_SEED-SPECIFIC_ENDOSPERM-PREFERRED_UP
During the early stages of seed development, Arabidopsis (Arabidopsis thaliana) endosperm is syncytial and proliferates rapidly through repeated rounds of mitosis without cytokinesis. This stage of endosperm development is important in determining final seed size and is a model for studying aspects of cellular and molecular biology, such as the cell cycle and genomic imprinting. However, the small size of the Arabidopsis seed makes high-throughput molecular analysis of the early endosperm technically difficult. Laser capture microdissection enabled high-resolution transcript analysis of the syncytial stage of Arabidopsis endosperm development at 4 d after pollination. Analysis of Gene Ontology representation revealed a developmental program dominated by the expression of genes associated with cell cycle, DNA processing, chromatin assembly, protein synthesis, cytoskeleton- and microtubule-related processes, and cell/organelle biogenesis and organization. Analysis of core cell cycle genes implicates particular gene family members as playing important roles in controlling syncytial cell division. Hormone marker analysis indicates predominance for cytokinin signaling during early endosperm development. Comparisons with publicly available microarray Data revealed that approximately 800 putative early seed-specific genes were preferentially expressed in the endosperm. Early seed expression was confirmed for 71 genes using quantitative reverse transcription-polymerase chain reaction, with 27 transcription factors being confirmed as early seed specific. Promoter-reporter lines confirmed endosperm-preferred expression at 4 d after pollination for five transcription factors, which valiDates the approach and suggests important roles for these genes during early endosperm development. In summary, the Data generated provide a useful resource providing novel insight into early seed development and identify new target genes for further characterization
Authors: Liming Lai and Xijin Ge
Collection: Literature
